EC 3.5.1.2: glutaminase (BRENDA) (part 6 of 10)
Reaction: L-glutamine + H2O = L-glutamate + NH3

kcat/KM:
- 0.19 mM-1 s-1 for L-glutamine (mutant Q63E, cooperative kinetic toward L-Gln, Hill coefficient 2.3, pH 7.5, 37°C); Helicobacter pylori [Maggi 2015]
- 0.47 mM-1 s-1 for L-glutamine (wild-type, cooperative kinetic toward L-Gln, Hill coefficient 2.0, pH 7.5, 37°C); Helicobacter pylori [Maggi 2015]
- 0.63 mM-1 s-1 for L-glutamine (pH 8.5, temperature not specified in the publication, isozyme GLS2); Homo sapiens [DeLaBarre 2011]
- 11200 mM-1 s-1 for 5-methoxy-2,5-dioxopentanoic acid (pH 7.2, 30°C); Mus musculus [Jaisson 2009]
- 16 mM-1 s-1 for L-glutamine (pH 8.5, temperature not specified in the publication, wild-type GAC and GAC mutant F322S/F318Y); Homo sapiens [DeLaBarre 2011]
- 2.8 mM-1 s-1 for Glutaramate (pH 7.2, 30°C); Mus musculus [Jaisson 2009]
- 20 mM-1 s-1 for succinamate (pH 8.5, 30°C); Mus musculus [Jaisson 2009]
- 29.6 mM-1 s-1 for L-asparagine (mutant T169M, cooperative kinetic toward L-Asn, Hill coefficient 1.8, pH 7.5, 37°C); Helicobacter pylori [Maggi 2015]
- 30.2 mM-1 s-1 for L-asparagine (mutant M121C, cooperative kinetic toward L-Asn, Hill coefficient 1.5, pH 7.5, 37°C); Helicobacter pylori [Maggi 2015]
- 385 mM-1 s-1 for 2-oxo-succinamate (pH 7.2, 30°C); Mus musculus [Jaisson 2009]
- 47 mM-1 s-1 for L-glutamine (pH 8.5, temperature not specified in the publication, GAC mutant Y394L); Homo sapiens [DeLaBarre 2011]
- 5.3 mM-1 s-1 for L-glutamine (pH 8.5, temperature not specified in the publication, isozyme GLS1); Homo sapiens [DeLaBarre 2011]
- 51.2 mM-1 s-1 for 2-oxo-succinamate (pH 8.5, 30°C); Mus musculus [Jaisson 2009]
- 6.9 mM-1 s-1 for Glutaramate (pH 8.5, 30°C); Mus musculus [Jaisson 2009]
- 60.7 mM-1 s-1 for L-asparagine (mutant M121C/T169M, cooperative kinetic toward L-Asn, Hill coefficient 1.7, pH 7.5, 37°C); Helicobacter pylori [Maggi 2015]
- 65.3 mM-1 s-1 for L-asparagine (mutant Q63E, pH 7.5, 37°C); Helicobacter pylori [Maggi 2015]
- 66.4 mM-1 s-1 for L-asparagine (wild-type, pH 7.5, 37°C); Helicobacter pylori [Maggi 2015]
- 8.7 mM-1 s-1 for succinamate (pH 7.2, 30°C); Mus musculus [Jaisson 2009]
- 89.7 mM-1 s-1 for 2-oxo-glutaramate (pH 8.5, 30°C); Mus musculus [Jaisson 2009]

Specific activity:
- 0.024 U/mg in static culture at 20°C using modified MRS medium in which sucrose is substituted for glucose; Weissella cibaria [Thongsanit 2009]
- 0.9 micromol/mg protein, measured in tumor tissue after treatment with dietary glutamine; Rattus norvegicus [Kaufmann 2008]
- 1 micromol/mg protein, measured in jejunal mucosa in DMBA-treated rats wiht tumor; Rattus norvegicus [Kaufmann 2008]
- 1,75 micromol/mg protein, measured in jejunal mucosa in normal rats; Rattus norvegicus [Kaufmann 2008]
- 1.6 micromol/mg protein, measured in tumor tissue; Rattus norvegicus [Kaufmann 2008]
- 1230 U/mg, original strain; Micrococcus luteus [Chantawannakul 2003]
- 133 U/mg; Penicillium palitans [Ali 2009]
- 1965 U/mg, recombinant protein; Micrococcus luteus [Chantawannakul 2003]
- 2 micromol/mg protein, measured in jejunal mucosa after treatment with dietary glutamine in DMBA-treated rats with tumor; Rattus norvegicus [Kaufmann 2008]
- 2.25 micromol/mg protein, measured in jejunal mucosa in DMBA-treated rats without tumor; Rattus norvegicus [Kaufmann 2008]
- 3 micromol/mg protein, measured in jejunal mucosa after treatment with dietary glutamine in normal rats; Rattus norvegicus [Kaufmann 2008]
- 5.25 micromol/mg protein, measured in jejunal mucosa after treatment with dietary glutamine in DMBA-treated rats without tumor; Rattus norvegicus [Kaufmann 2008]
- activity of different enzyme constructs recombinantly expressed in different Escherichia coli strains, overview; Aspergillus oryzae [Masuo 2004]
- the proliferation state of the cells influence the specific activity. It is maximal at the start of the exponential phase of growth and is gradually reduced to a lower but significant level when the cell culture ceases to divide; Homo sapiens [Roberg 2010]
- the recombinant enzymes from Lactobacillus plantarum and Lactobacillus paracasei show increased enzyme activity. The wild-type organisms do not amplify the glutaminase gene. The recombinant Lactobacillus plantarum displays ca. 4fold higher activity than its wild-type and 1.5fold higher activity the wild-type Lactobacillus reuteri. The recombinant Lactobacillus paracasei enzyme increases to half of the activity of Lactobacillus reuteri. The wild-type Lactobacillus paracasei shows no glutaminase activity; Limosilactobacillus reuteri [Jeon 2009]
- tissue-specific enzyme activity, concentrations of free amino acids in muscles and plasma, overview; Columba livia, Sceloporus undulatus [Watford 2005]
- tissue-specific enzyme activity, concentrations of free amino acids in muscles and plasma, overview, glutamine concentrations in plasma of fed and starved chicken do not differ; Gallus gallus [Watford 2005]
- 0.094 µmol/min/mg (crude enzyme, at pH 8.6 and 37°C); Alcaligenes faecalis [Pandian 2015]
- 0.412 µmol/min/mg; Rattus norvegicus [Patel 1984]
- 0.502 µmol/min/mg (crude extract, at pH 7.5 and 35°C); Bacillus cereus [Singh 2013]
- 0.516 µmol/min/mg (pH 7.5, 40°C, Lactobacillus reuteri shows the highest activity compared to wild-type Lactobacillus plantarum and wild-type Lactobacillus paracasei which are transformed with the glutaminase gene Lactobacillus reuteri in this study. The wild-type Lactobacillus paracasei shows no glutaminase activity); Limosilactobacillus reuteri [Jeon 2009]
- 0.68 µmol/min/mg (PAG, healthy liver tissue); Homo sapiens [Romero-Gomez 2004]
- 0.912 µmol/min/mg (after 9.7fold purification, at pH 8.6 and 37°C); Alcaligenes faecalis [Pandian 2015]
- 1.23 µmol/min/mg (recombinant enzyme); Micrococcus luteus [Nandakumar 1999]
- 1.92 µmol/min/mg (supernatant, at pH 6.5 and 60°C); Bacillus amyloliquefaciens [Ye 2013]
- 102.3 µmol/min/mg (Vmax apparent, no Michaelis-Menten kinetics); Anabaena sp. [Zhou 2008a]
- 11.1 µmol/min/mg (recombinant enzyme in Escherichia coli strain JM109); Aspergillus oryzae [Masuo 2004]
- 1230 µmol/min/mg (purified native enzyme); Micrococcus luteus [Yoshimune 2004]
- 1246 µmol/min/mg (purified recombinant enzyme); Micrococcus luteus [Yoshimune 2004]
- 16.3 µmol/min/mg (with L-Leu-Gln-Gly as substrate, at pH 9.0 and 50°C); Aspergillus sojae [Ito 2013]
- 16.4 µmol/min/mg (pH 7.5, 37°C); Limosilactobacillus reuteri [Jeon 2010]
- 196.2 µmol/min/mg (after 102.4fold purification, at pH 6.5 and 60°C); Bacillus amyloliquefaciens [Ye 2013]
- 2.4 µmol/min/mg (PAG, cirrhotic disease patient liver tissue); Homo sapiens [Romero-Gomez 2004]
- 22.1 µmol/min/mg (purified enzyme); Pseudomonas aeruginosa [Soda 1972]
- 234 µmol/min/mg; Sporosarcina pasteurii [Klein 2002]
- 236.2 µmol/min/mg (with L-Ala-Gln as substrate, at pH 9.0 and 50°C); Aspergillus sojae [Ito 2013]
- 25.71 µmol/min/mg (Vmax apparent, no Michaelis-Menten kinetics); Anabaena sp. [Zhou 2008a]
- 27.1 µmol/min/mg (purified enzyme); Pseudomonas aeruginosa [Soda 1972]
- 29.7 µmol/min/mg (1 mol/l NaCl present); Synechocystis sp. PCC 6803 [Zhou 2008b]
- 29.9 µmol/min/mg (with Cbz-Gln-Gly as substrate, at pH 9.0 and 50°C); Aspergillus sojae [Ito 2013]
- 308.3 µmol/min/mg (with Gly-Gln as substrate, at pH 9.0 and 50°C); Aspergillus sojae [Ito 2013]
- 31.3 µmol/min/mg; Synechocystis sp. PCC 6803 [Zhou 2008b]
- 32.4 µmol/min/mg (with Cbz-L-Gln as substrate, at pH 9.0 and 50°C); Aspergillus sojae [Ito 2013]
- 325 µmol/min/mg (purified enzyme); Stenotrophomonas maltophilia [Wakayama 2005]
- 325 µmol/min/mg (purified recombinant His10-tagged GlsA, pH 7.5, 30°C); Bacillus licheniformis [Sinsuwan 2012]
- 345 µmol/min/mg; Rattus norvegicus [Haser 1985]
- 36 µmol/min/mg; Pseudomonas sp. [Katsumata 1972]
- 36.45 µmol/min/mg (polyacrylic acid-Cu2+-immobilized enzyme, at pH 8.0 and 50°C); Trichoderma reesei [Karahan 2014]
- 40.32 µmol/min/mg (free enzyme, at pH 8.0 and 50°C); Trichoderma reesei [Karahan 2014]
- 403 µmol/min/mg (recombinant enzyme with N-terminal deletion); Rattus norvegicus [Kenny 2003]
- 405 µmol/min/mg (recombinant enzyme with N-terminal and C-terminal deletions); Rattus norvegicus [Kenny 2003]
- 50.6 µmol/min/mg (with D-asparagine as substrate, at pH 9.0 and 50°C); Aspergillus sojae [Ito 2013]
- 51 µmol/min/mg (pH 7.0, 37°C); Aspergillus oryzae [Bazaraa 2016]
- 58.6 µmol/min/mg (pH 7.0, 37°C); Bacillus cereus [More 2018]
- 584.2 µmol/min/mg (purified enzyme, pH 11.0, 70°C); Bacillus sp. (in: Bacteria) [Kumar 2012]
- 613.3 µmol/min/mg (pH 7.0, 30°C); Aspergillus flavus [Abu-Tahon 2019]
- 7.44 µmol/min/mg (after 14.8fold purification, at pH 7.5 and 35°C); Bacillus cereus [Singh 2013]
- 720.5 µmol/min/mg (with L-glutamine as substrate, at pH 9.0 and 50°C); Aspergillus sojae [Ito 2013]
- 73.2 µmol/min/mg (with L-Pro-Leu-Gly-Gln as substrate, at pH 9.0 and 50°C); Aspergillus sojae [Ito 2013]
- 730 µmol/min/mg (purified recombinant enzyme); Aspergillus oryzae [Masuo 2004]

Function:
- Ile221-Leu533 is the catalytic domain of kidney-type glutaminase; Homo sapiens [Thangavelu 2012]
- evolution (the enzyme belongs to a distinct type of glutaminase with an amidase signature sequence forming a distinct family); Naganishia albida, Papiliotrema flavescens [Ito 2011]
- malfunction (treating cells that coexpressed Mek2-K101A and kidney-type glutaminase with suboptimal level of BPTES leads to synergistic inhibition on cell proliferation); Homo sapiens [Thangavelu 2012]
- metabolism (glutaminase C is the first enzyme in glutaminolysis); Homo sapiens [Cassago 2012]
- physiological function (GLS2 identified as a previously uncharacterized p53 target gene to regulate cellular energy metabolism and antioxidant defense. GLS regulates cellular energy metabolism by increasing production of glutamate and 2-oxoglutarate, which in turn results in enhanced mitochondrial respiration and ATP generation. Furthemore GLS2 regulates antioxidant defense function in cells by increasing reduced glutathione levels and decreasing reactive oxygen spcies (ROS) levels, which in turn protects cells from oxidative stress); Homo sapiens [Hu 2010]
- physiological function (GLS2 probably controls the intracellular reactive oxygen species (ROS) and the apoptotic response fascilitating the ability of p53 to protect cells from accumulation of genomic damage and allows cells to survive after mild and repairable genotoxic stress); Homo sapiens [Suzuki 2010]
- physiological function (glutaminase C is important for tumor metabolism. Glutamate production by mitochondrial glutaminase C, the first enzyme in glutaminolysis, is a key process for body homeostasis, and a crucial carbon donor for amino acid and lipid synthesis in tumor cells); Homo sapiens [Cassago 2012]
- physiological function (glutaminase functions in cellular metabolism of every organism by supplying nitrogen required for the biosynthesis of a variety of metabolic intermediates, while glutamic acid plays a role in both sensory and nutritional properties of food); Bacillus licheniformis [Sinsuwan 2012]
- physiological function (kidney-type glutaminase activity in cells is stimulated by EGF, and kidney-type glutaminase associates with all three kinase components of the Raf-1/Mek2/Erk signaling module, interaction mode, the bound ligand makes several hydrogen-bonding contacts to Gln285, Ser286, Asn335, Glu381, Asn388, Tyr414, Tyr466, and Val484, overview. The kidney-type glutaminase active and inhibitory sites show a dynamic nature, cross-talk and regulation of kidney-type glutaminase activities by EGF-mediated Raf-Mek-Erk signaling. The enhanced activity is abrogated by kinase-dead, dominant negative mutants of Raf-1 (Raf-1-K375M) andMek2 (Mek2-K101A), protein phosphatase PP2A, and Mek-inhibitor U0126, indicative of phosphorylation-dependent regulation. kidney-type glutaminase can interact equally well with the wild-type or mutant forms of Raf-1 and Mek2. The activity of kidney-type glutaminase is directly regulated by Raf-Mek-Erk downstream of EGF receptor); Homo sapiens [Thangavelu 2012]

Expression:
- GLS2 expression is lost or greatly decreased in hepatocellular carcinomas and the overexpression of GLS2 greatly reduces tumor cell colony formation; Homo sapiens [Hu 2010]
- down-regulated (GLS2 expression is reduced in liver tumors); Homo sapiens [Suzuki 2010]
- up-regulated (is induced in response to DNA damage or oxidative stress in a p53-dependent manner, and p53 associates with the GLS promotor); Homo sapiens [Suzuki 2010]
- up-regulated (isoforms GAB and KGA protein expression levels are higher in human hepatoma HepG2 and lung carcinoma A549 cells than those in fibroblast cell lines Detroit 551 and WI-38, whilst isoform GAC expression levels are not significantly changed); Homo sapiens [Lee 2014]
- up-regulated (maximal production of both enzymes is observed at 37°C, pH 5.0 and 96 h incubation time in solid state fermentation with wheat bran); Aspergillus fumigatus [Dutta 2015]
- up-regulated (p53 increases the GLS2 expression under both nonstressed and stressed conditions); Homo sapiens [Hu 2010]
- up-regulated (wild-type TrpG shows no constitutive activity and needs to be induced by TrpE); Thermotoga maritima [List 2012]

Localisation:
- KGA and GAC are enhanced in cancer, but only GAC is found in mitochondria; Homo sapiens [Cassago 2012]
- analysis of subcellular targeting sequences and motifs of isozyme LGA; Homo sapiens [Marquez 2006]
- cell membrane (bound to membrane, highest activity in the cell pellet in comparison to supernatant fraction); Limosilactobacillus reuteri [Jeon 2010]
- cell surface; Homo sapiens, Naganishia albida, Papiliotrema flavescens [Castell 2004, Ito 2011]
- cell surface (of neutrophils, isozyme LGA); Homo sapiens [Marquez 2006]
- cytoplasm; Sporosarcina pasteurii [Klein 2002]
- cytoplasm (KGA); Homo sapiens [Cassago 2012]
- extracellular; Streptomyces rimosus, Aspergillus fumigatus, Aspergillus oryzae [Sivakumar 2006, Dutta 2015, Bazaraa 2016]
- extracellular (enzyme from strain MA-27-IM); Aspergillus oryzae [Masuo 2005]
- extracellular (isozyme LGA is secreted from the plasma membrane/cell surface of neutrophils); Homo sapiens [Marquez 2006]
- intracellular (enzyme from strain MA-27-IM); Aspergillus oryzae [Masuo 2005]
- membrane; Lacticaseibacillus rhamnosus [Weingand-Ziade 2003]
- membrane (membrane associated); Homo sapiens [Roberg 2010]
- mitochondrial membrane (one of the forms of phosphate activated glutaminase is associated with the inner mitochondrial membrane. Transport of glutamine into mitochondrial matrix may be a prerequisite for deamidation by phosphate activated glutaminase); Rattus norvegicus [Bak 2008]
- mitochondrion; Rattus norvegicus, Homo sapiens, Sus scrofa [Heini 1987, Patel 1984, Snodgrass 1984, Ardawi 1984, Kvamme 1979, Kovacevic 1979, Nelson 1992, Shapiro 1991, Newcomb 1998, Swierczynski 1993, Olalla 2001, Kenny 2003, Erdmann 2009, Gao 2009, Hu 2010, DeLaBarre 2011]
- mitochondrion (GAC is mitochondrial, distinctly localized from kidney-type GLS isozymes); Homo sapiens [Cassago 2012]
- mitochondrion (isozyme KGA); Homo sapiens [Buschdorf 2006]
- mitochondrion (isozyme LGA); Homo sapiens, Rattus norvegicus [Marquez 2006]
- mitochondrion (loosely bound to inner membrane); Rattus norvegicus, Mus musculus [McGivan 1980, Campos 1998]
- mitochondrion (mitochondrial enzyme with a cytosolic precursor); Rattus norvegicus [Shenoy 1996]
- mitochondrion (mitochondrial glutaminase plays a role in HIV-infected monocyte-derived macrophage-mediated neuronal apoptosis); Homo sapiens [Tian 2008]
- mitochondrion (neuroblastomal PAG is mitochondrial, enriched in mitochondria by 606% compared to the cell homogenate); Homo sapiens [Roberg 2010]
- mitochondrion (phosphate-activated isozyme); Homo sapiens [Romero-Gomez 2004]
- mitochondrion (synaptosomal and non-synaptosomal); Rattus norvegicus [Haser 1985]
- nerve terminal (parallel-fiber terminals contain a glutaminase activity that could sustain the glutamate levels during synaptic activity given that the terminals are provided with glutamine. The nerve terminal aspartate and GABA could be produced from glutamine in a reaction dependent on glutaminase activity); Rattus norvegicus [Holten 2008]
- nucleus (isozyme LGA, in brain); Homo sapiens, Rattus norvegicus [Marquez 2006]
- plasma membrane (of neutrophils, isozyme LGA); Homo sapiens [Marquez 2006]
- secretory granule (isozyme LGA); Homo sapiens [Marquez 2006]
- soluble; Homo sapiens, Bacillus cereus [Roberg 2010, More 2018]

References:
[Heini 1987] Heini, H.G.; Gebhardt, R.; Brecht, A.; Mecke, D. Purification and characterization of rat liver glutaminase (1987), Eur. J. Biochem., 162, 541-546.
[Haser 1985] Haser, W.G.; Shaphiro, R.A.; Curthoys, N.P. Comparison of the phosphate-dependent glutaminase obtained from rat brain and kidney (1985), Biochem. J., 229, 399-408.
[Patel 1984] Patel, M.; McGivan, J.D. Partial purification and properties of rat liver glutaminase (1984), Biochem. J., 220, 583-590.
[Snodgrass 1984] Snodgrass, P.J.; Lund, P. Allosteric properties of phosphate-activated glutaminase of human liver mitochondria (1984), Biochim. Biophys. Acta, 798, 21-27.
[Ardawi 1984] Ardawi, M.S.M.; Newsholme, E.A. Intracellular localization and properties of phosphate-dependent glutaminase in rat mesenteric lymph nodes (1984), Biochem. J., 217, 289-296.
[McGivan 1980] McGivan, J.D.; Lacey, J.H.; Joseph, S.K. Localization and some properties of phosphate-dependent glutaminase in disrupted liver mitochondria (1980), Biochem. J., 192, 537-542.
[Kvamme 1979] Kvamme, E.; Olsen, B.E. Evidence for two species of mammalian phosphate-activated glutaminase having different regulatory properties (1979), FEBS Lett., 107, 33-36.
[Kovacevic 1979] Kovacevic, Z.; Breberina, M.; Pavlovic, M.; Bajin, K. Molecular form and kinetic properties of phosphate-dependent glutaminase in the mitochondria isolated from the kidneys of normal and acidotic rats (1979), Biochim. Biophys. Acta, 567, 216-224.
[Katsumata 1972] Katsumata, H.; Katsumata, R.; Abe, T.; Takenaka, O.; Inada, Y. Purification and physicochemical properties of L-glutaminase from Pseudomonas (1972), Biochim. Biophys. Acta, 289, 405-409.
[Campos 1998] Campos, J.A.; Aledo, J.C.; del Castillo-Olivares, A.; del Valle, A.E.; de Castro, I.N.; Marquez, J. Involvement of essential cysteine and histidine residues in the activity of isolated glutaminase from tumour cells (1998), Biochim. Biophys. Acta, 1429, 275-283.
[Nelson 1992] Nelson, D.; Rumsey, W.L.; Erecinska, M. Glutamine catabolism by heart muscle. Properties of phosphate-activated glutaminase (1992), Biochem. J., 282, 559-564.
[Shapiro 1991] Shapiro, R.A.; Farrell, L.; Srinivasan, M.; Curthoys, N.P. Isolation, characterization, and in vitro expression of a cDNA that encodes the kidney isoenzyme of the mitochondrial glutaminase (1991), J. Biol. Chem., 266, 18792-18796.
[Newcomb 1998] Newcomb, R.; Pierce, A.R.; Kano, T.; Meng, W.; Bosque-Hamilton, P.; Taylor, L.; Curthoys, N.; Lo, E.H. Characterization of mitochondrial glutaminase and amino acids at prolonged times after experimental focal cerebral ischemia (1998), Brain Res., 813, 103-111.
[Swierczynski 1993] Swierczynski, J.; Bereznowski, Z.; Makarewicz, W. Phosphate-dependent glutaminase of rat skeletal muscle. Some properties and possible role in glutamine metabolism (1993), Biochim. Biophys. Acta, 1157, 55-62.
[Nandakumar 1999] Nandakumar, R.; Wakayama, M.; Nagano, Y.; Kawamura, T.; Sakai, K.; Moriguchi, M. Overexpression of salt-tolerant glutaminase from Micrococcus luteus K-3 in Escherichia coli and its purification (1999), Protein Expr. Purif., 15, 155-161.
[Shenoy 1996] Shenoy, V.; Roig, J.C.; Kubilis, P.; Neu, J. Characterization of glutaminase in the developing rat small intestine (1996), J. Nutr., 126, 1121S-1130S.
[Chantawannakul 2003] Chantawannakul, P.; Yoshimune, K.; Shirakihara, Y.; Shiratori, A.; Wakayama, M.; Moriguchi, M. Crystallization and preliminary X-ray crystallographic studies of salt-tolerant glutaminase from Micrococcus luteus K-3 (2003), Acta Crystallogr. Sect. D, 59, 566-568.
[Weingand-Ziade 2003] Weingand-Ziade, A.; Gerber-Decombaz, C.; Affolter, M. Functional characterization of a salt- and thermotolerant glutaminase from Lactobacillus rhamnosus (2003), Enzyme Microb. Technol., 32, 862-867.
[Olalla 2001] Olalla, L.; Aledo, J.C.; Bannenberg, G.; Marquez, J. The C-terminus of human glutaminase L mediates association with PDZ domain-containing proteins (2001), FEBS Lett., 488, 116-122.
[Klein 2002] Klein, M.; Kaltwasser, H.; Jahns, T. Isolation of a novel, phosphate-activated glutaminase from Bacillus pasteurii (2002), FEMS Microbiol. Lett., 206, 63-67.
[Castell 2004] Castell, L.; Vance, C.; Abbott, R.; Marquez, J.; Eggleton, P. Granule localization of glutaminase in human neutrophils and the consequence of glutamine utilization for neutrophil activity (2004), J. Biol. Chem., 279, 13305-13310.
[Kenny 2003] Kenny, J.; Bao, Y.; Hamm, B.; Taylor, L.; Toth, A.; Wagers, B.; Curthoys, N.P. Bacterial expression, purification, and characterization of rat kidney-type mitochondrial glutaminase (2003), Protein Expr. Purif., 31, 140-148.
[Soda 1972] Soda, K.; Oshima, M.; Yamamoto, T. Purification and properties of isozymes of glutaminase from Pseudomonas aeruginosa (1972), Biochem. Biophys. Res. Commun., 46, 1278-1284.
[Watford 2005] Watford, M.; Wu, G. Glutamine metabolism in uricotelic species: variation in skeletal muscle glutamine synthetase, glutaminase, glutamine levels and rates of protein synthesis (2005), Comp. Biochem. Physiol. B, 140B, 607-614.
[Yoshimune 2004] Yoshimune, K.; Yamashita, R.; Masuo, N.; Wakayama, M.; Moriguchi, M. Digestion by serine proteases enhances salt tolerance of glutaminase in the marine bacterium Micrococcus luteus K-3 (2004), Extremophiles, 8, 441-446.
[Sivakumar 2006] Sivakumar, K.; Sahu, M.K.; Manivel, P.R.; Kannan, L. Optimum conditions for L-glutaminase production by actinomycete strain isolated from estuarine fish, Chanos chanos (Forskal, 1775) (2006), Indian J. Exp. Biol., 44, 256-258.
[Masuo 2005] Masuo, N.; Yoshimune, K.; Ito, K.; Matsushima, K.; Koyama, Y.; Moriguchi, M. Micrococcus luteus K-3-type glutaminase from Aspergillus oryzae RIB40 is salt-tolerant (2005), J. Biosci. Bioeng., 100, 576-578.
[Buschdorf 2006] Buschdorf, J.P.; Li Chew, L.; Zhang, B.; Cao, Q.; Liang, F.Y.; Liou, Y.C.; Zhou, Y.T.; Low, B.C. Brain-specific BNIP-2-homology protein Caytaxin relocalises glutaminase to neurite terminals and reduces glutamate levels (2006), J. Cell Sci., 119, 3337-3350.
[Romero-Gomez 2004] Romero-Gomez, M.; Ramos-Guerrero, R.; Grande, L.; de Teran, L.C.; Corpas, R.; Camacho, I.; Bautista, J.D. Intestinal glutaminase activity is increased in liver cirrhosis and correlates with minimal hepatic encephalopathy (2004), J. Hepatol., 41, 49-54.
[Wakayama 2005] Wakayama, M.; Yamagata, T.; Kamemura, A.; Bootim, N.; Yano, S.; Tachiki, T.; Yoshimune, K.; Moriguchi, M. Characterization of salt-tolerant glutaminase from Stenotrophomonas maltophilia NYW-81 and its application in Japanese soy sauce fermentation (2005), J. Ind. Microbiol. Biotechnol., 32, 383-390.
[Marquez 2006] Marquez, J.; de la Oliva, A.R.; Mates, J.M.; Segura, J.A.; Alonso, F.J. Glutaminase: a multifaceted protein not only involved in generating glutamate (2006), Neurochem. Int., 48, 465-471.
[Masuo 2004] Masuo, N.; Ito, K.; Yoshimune, K.; Hoshino, M.; Matsushima, K.; Koyama, Y.; Moriguchi, M. Molecular cloning, overexpression, and purification of Micrococcus luteus K-3-type glutaminase from Aspergillus oryzae RIB40 (2004), Protein Expr. Purif., 38, 272-278.
[Holten 2008] Holten, A.T.; Gundersen, V. Glutamine as a precursor for transmitter glutamate, aspartate and GABA in the cerebellum: a role for phosphate-activated glutaminase (2008), J. Neurochem., 104, 1032-1042.
[Tian 2008] Tian, C.; Erdmann, N.; Zhao, J.; Cao, Z.; Peng, H.; Zheng, J. HIV-infected macrophages mediate neuronal apoptosis through mitochondrial glutaminase (2008), J. Neurochem., 105, 994-1005.
[Bak 2008] Bak, L.K.; Zieminska, E.; Waagepetersen, H.S.; Schousboe, A.; Albrecht, J. Metabolism of [U-13C]glutamine and [U-13C]glutamate in isolated rat brain mitochondria suggests functional phosphate-activated glutaminase activity in matrix (2008), Neurochem. Res., 33, 273-278.
[Kaufmann 2008] Kaufmann, Y.; Todorova, V.K.; Luo, S.; Klimberg, V.S. Glutamine affects glutathione recycling enzymes in a DMBA-induced breast cancer model (2008), Nutr. Cancer, 60, 518-525.
[Zhou 2008a] Zhou, J.X.; Zhou, J.; Yang, H.M.; Chen, M.; Huang, F. Characterization of two glutaminases from the filamentous cyanobacterium Anabaena sp. PCC 7120 (2008), FEMS Microbiol. Lett., 289, 241-249.
[Erdmann 2009] Erdmann, N.; Tian, C.; Huang, Y.; Zhao, J.; Herek, S.; Curthoys, N.; Zheng, J. In vitro glutaminase regulation and mechanisms of glutamate generation in HIV-1-infected macrophage (2009), J. Neurochem., 109, 551-561.
[Gao 2009] Gao, P.; Tchernyshyov, I.; Chang, T.C.; Lee, Y.S.; Kita, K.; Ochi, T.; Zeller, K.I.; De Marzo, A.M.; Van Eyk, J.E.; Mendell, J.T.; Dang, C.V. c-Myc suppression of miR-23a/b enhances mitochondrial glutaminase expression and glutamine metabolism (2009), Nature, 458, 762-765.
[Zhou 2008b] Zhou, J.; Zhou, J.; Yang, H.; Yan, C.; Huang, F. Characterization of a sodium-regulated glutaminase from cyanobacterium Synechocystis sp. PCC 6803 (2008), Sci. China C Life Sci., 51, 1066-1075.
[Jeon 2009] Jeon, J.; Lee, H.; So, J. Glutaminase activity of Lactobacillus reuteri KCTC3594 and expression of the activity in other Lactobacillus spp. by introduction of the glutaminase gene (2009), Afr. J. Microbiol. Res., 3, 605-609.
[Thongsanit 2009] Thongsanit, J.; Tanikawa, M.; Yano, S.; Tachiki, T.; Wakayama, M. Identification of glutaminase-producing lactic acid bacteria isolated from Nham, a traditional Thai fermented food and characterisation of glutaminase activity of isolated Weissella cibaria (2009), Ann. Microbiol., 59, 715-720.
[Jeon 2010] Jeon, J.M.; Lee, H.I.; Han, S.H.; Chang, C.S.; So, J.S. Partial purification and characterization of glutaminase from Lactobacillus reuteri KCTC3594 (2010), Appl. Biochem. Biotechnol., 162, 146-154.
[Jaisson 2009] Jaisson, S.; Veiga-da-Cunha, M.; Van Schaftingen, E. Molecular identification of omega-amidase, the enzyme that is functionally coupled with glutamine transaminases, as the putative tumor suppressor Nit2 (2009), Biochimie, 91, 1066-1071.
[Roberg 2010] Roberg, B.A.; Torgner, I.A.; Kvamme, E. Kinetics of a novel isoform of phosphate activated glutaminase (PAG) in SH-SY5Y neuroblastoma cells (2010), Neurochem. Res., 35, 875-880.
[Ali 2009] Ali, T.; Ali, N.; Mohamed, L. Glutamine amidohydrolase from Penicillium politans NRC 510 (2009), Pol. J. Food Nutr. Sci., 59, 211-217.
[Hu 2010] Hu, W.; Zhang, C.; Wu, R.; Sun, Y.; Levine, A.; Feng, Z. Glutaminase 2, a novel p53 target gene regulating energy metabolism and antioxidant function (2010), Proc. Natl. Acad. Sci. USA, 107, 7455-7460.
[Suzuki 2010] Suzuki, S.; Tanaka, T.; Poyurovsky, M.V.; Nagano, H.; Mayama, T.; Ohkubo, S.; Lokshin, M.; Hosokawa, H.; Nakayama, T.; Suzuki, Y.; Sugano, S.; Sato, E.; Nagao, T.; Yokote, K.; Tatsuno, I.; Prives, C. Phosphate-activated glutaminase (GLS2), a p53-inducible regulator of glutamine metabolism and reactive oxygen species (2010), Proc. Natl. Acad. Sci. USA, 107, 7461-7466.
[Kumar 2012] Kumar, L.; Singh, B.; Adhikari, D.K.; Mukherjee, J.; Ghosh, D. A temperature and salt-tolerant L-glutaminase from Gangotri region of uttarakhand himalaya: enzyme purification and characterization (2012), Appl. Biochem. Biotechnol., 166, 1723-1735.
[DeLaBarre 2011] DeLaBarre, B.; Gross, S.; Fang, C.; Gao, Y.; Jha, A.; Jiang, F.; Song J, J.; Wei, W.; Hurov, J.B. Full-length human glutaminase in complex with an allosteric inhibitor (2011), Biochemistry, 50, 10764-10770.
[List 2012] List, F.; Bocola, M.; Haeger, M.C.; Sterner, R. Constitutively active glutaminase variants provide insights into the activation mechanism of anthranilate synthase (2012), Biochemistry, 51, 2812-2818.
[Ito 2011] Ito, K.; Umitsuki, G.; Oguma, T.; Koyama, Y. Salt-tolerant and thermostable glutaminases of Cryptococcus species form a new glutaminase family (2011), Biosci. Biotechnol. Biochem., 75, 1317-1324.
[Cassago 2012] Cassago, A.; Ferreira, A.P.; Ferreira, I.M.; Fornezari, C.; Gomes, E.R.; Greene, K.S.; Pereira, H.M.; Garratt, R.C.; Dias, S.M.; Ambrosio, A.L. Mitochondrial localization and structure-based phosphate activation mechanism of glutaminase C with implications for cancer metabolism (2012), Proc. Natl. Acad. Sci. USA, 109, 1092-1097.
[Thangavelu 2012] Thangavelu, K.; Pan, C.Q.; Karlberg, T.; Balaji, G.; Uttamchandani, M.; Suresh, V.; Schueler, H.; Low, B.C.; Sivaraman, J. Structural basis for the allosteric inhibitory mechanism of human kidney-type glutaminase (KGA) and its regulation by Raf-Mek-Erk signaling in cancer cell metabolism (2012), Proc. Natl. Acad. Sci. USA, 109, 7705-7710.
[Sinsuwan 2012] Sinsuwan, S.; Yongsawatdigul, J.; Chumseng, S.; Yamabhai, M. Efficient expression and purification of recombinant glutaminase from Bacillus licheniformis (GlsA) in Escherichia coli (2012), Protein Expr. Purif., 83, 52-58.
[Singh 2013] Singh, P.; Banik, R.M. Biochemical characterization and antitumor study of L-glutaminase from Bacillus cereus MTCC 1305 (2013), Appl. Biochem. Biotechnol., 171, 522-531.
[Ito 2013] Ito, K.; Hanya, Y.; Koyama, Y. Purification and characterization of a glutaminase enzyme accounting for the majority of glutaminase activity in Aspergillus sojae under solid-state culture (2013), Appl. Microbiol. Biotechnol., 97, 8581-8590.
[Karahan 2014] Karahan, M.; Karakus, E.; Buelbuel, D.; Ataci, N. Immobilization of glutaminase enzyme from Hypocria jecorina on polyacrylic acid: preparation and biochemical characterization (2014), Artif. Cells Nanomed. Biotechnol., 42, 262-267.
[Pandian 2015] Pandian, S.; Deepak, V.; Sivasubramaniam, S.; Nellaiah, H.; Sundar, K. Optimization and purification of anticancer enzyme L-glutaminase from Alcaligenes faecalis KLU102 (2015), Biologia, 69, 1644-1651.
[Ye 2013] Ye, M.; Liu, X.; Zhao, L. Production of a novel salt-tolerant L-glutaminase from Bacillus amyloliquefaciens using agro-industrial residues and its application in chinese soy sauce fermentation (2013), Biotechnology, 12, 25-35.
[Lee 2014] Lee, Y.Z.; Yang, C.W.; Chang, H.Y.; Hsu, H.Y.; Chen, I.S.; Chang, H.S.; Lee, C.H.; Lee, J.C.; Kumar, C.R.; Qiu, Y.Q.; Chao, Y.S.; Lee, S.J. Discovery of selective inhibitors of glutaminase-2, which inhibit mTORC1, activate autophagy and inhibit proliferation in cancer cells (2014), Oncotarget, 5, 6087-6101.
[Dutta 2015] Dutta, S.; Ghosh, S.; Pramanik, S. L-asparaginase and L-glutaminase from Aspergillus fumigatus WL002 Production and some physicochemical properties (2015), Appl. Biochem. Microbiol., 51, 425-431 .
[Bazaraa 2016] Bazaraa, W.; Alian, A.; El-Shimi, N.; Mohamed, R. Purification and characterization of extracellular glutaminase from Aspergillus oryzae NRRL 32567 (2016), Biocatal. Agricult. Biotechnol., 6, 76-81 .
[Abu-Tahon 2019] Abu-Tahon, M.A.; Isaac, G.S. Purification, characterization and anticancer efficiency of L-glutaminase from Aspergillus flavus (2019), J. Gen. Appl. Microbiol., 65, 284-292 .
[Maggi 2015] Maggi, M.; Chiarelli, L.R.; Valentini, G.; Scotti, C. Engineering of Helicobacter pylori L-asparaginase characterization of two functionally distinct groups of mutants (2015), PLoS ONE, 10, e0117025 .
[More 2018] More, S.; Swamy, R.; Mohan, N.; Navyashree, M.; Janardhan, B.; Niyonzima, F. Purification and characterization of anti-cancer L-glutaminase of Bacillus cereus strain LC13 (2018), Proc. Natl. Acad. Sci. India: Sect. B Biol. Sci., 88, 695-705 .